D-glutamate + NAD(+) + H2O = 2-oxoglutarate + NH4(+) + NADH + H(+)
Rhea reaction RHEA:77023

Left side:
- D-glutamate [D-glutamate(1−)]: CHEBI:29986; formula C5H8NO4, charge -1; SMILES [NH3+][C@H](CCC(=O)[O-])C(=O)[O-]
- NAD(+) [NAD(1−)]: CHEBI:57540; formula C21H26N7O14P2, charge -1; SMILES NC(=O)c1ccc[n+]([C@@H]2O[C@H](COP(=O)([O-])OP(=O)([O-])OC[C@H]3O[C@@H](n4cnc5c(N)ncnc54)[C@H](O)[C@@H]3O)[C@@H](O)[C@H]2O)c1
- H2O [water]: CHEBI:15377; formula H2O, charge 0; SMILES O
Right side:
- 2-oxoglutarate [2-oxoglutarate(2−)]: CHEBI:16810; formula C5H4O5, charge -2; SMILES O=C([O-])CCC(=O)C(=O)[O-]
- NH4(+) [ammonium]: CHEBI:28938; formula H4N, charge 1; SMILES [NH4+]
- NADH [NADH(2−)]: CHEBI:57945; formula C21H27N7O14P2, charge -2; SMILES NC(=O)C1=CN([C@@H]2O[C@H](COP(=O)([O-])OP(=O)([O-])OC[C@H]3O[C@@H](n4cnc5c(N)ncnc54)[C@H](O)[C@@H]3O)[C@@H](O)[C@H]2O)C=CC1
- H(+) [hydron]: CHEBI:15378; formula H, charge 1; SMILES [H+]
Reaction SMILES (left to right): [NH3+][C@H](CCC(=O)[O-])C(=O)[O-].NC(=O)C1=CC=C[N+]([C@@H]2O[C@H](COP(=O)([O-])OP(=O)([O-])OC[C@H]3O[C@@H](N4C=NC5=C4N=CN=C5N)[C@H](O)[C@@H]3O)[C@@H](O)[C@H]2O)=C1.[H]O[H]>>O=C([O-])CCC(=O)C(=O)[O-].[H][N+]([H])([H])[H].NC(=O)C1=CN([C@@H]2O[C@H](COP(=O)([O-])OP(=O)([O-])OC[C@H]3O[C@@H](N4C=NC5=C4N=CN=C5N)[C@H](O)[C@@H]3O)[C@@H](O)[C@H]2O)C=CC1.[H+]
Status: approved, chemically balanced.
Comment: Published in: Itoh, N., Yachi, C. and Kudome, T. Determining a novel NAD+-dependent amine dehydrogenase with a broad substrate range from Streptomyces virginiae IFO 12827: purification and characterization. Journal of Molecular Catalysis B: Enzymatic 10 (2000) 281–290. DOI:10.1016/S1381-1177(00)00111-9

Enzymes curated in Swiss-Prot (1 proteins, 1 organisms):
- Streptomyces virginiae (Streptomyces cinnamonensis): ADK75_29445, Amine dehydrogenase (A0A0L8M630; experimental)
